A glycan

Properties:
* Mass: 1201.1 (Cer)
* Composition: (D/LGal)1 (Gal)2 (Glc)1 (GlcNAc)2 (LFuc)1 (Cer)1

The glycan described above: (D/LGal)1 (Gal)2 (Glc)1 (GlcNAc)2 (LFuc)1 (Cer)1
KEGG glycan G01898
